Regulon: His_leader regulon
Species: Vibrio vulnificus CMCP6
Database: RegPrecise 3
Biological process: Histidine biosynthesis
Regulator family: RF00514
Regulog: His_leader - Vibrionales
Regulator type: RNA regulatory element
Size: 8 genes in 1 operons
Method: comparative genomics reconstruction; positions are relative to the first gene's start codon

Regulated operons:
- hisG-hisD-hisC-hisB-hisH-hisA-hisF-hisI. Element: TTCATCACCATCATC... at -181 (score 79.3). Genes: hisG (VV1_2920): ATP phosphoribosyltransferase (EC 2.4.2.17); hisD (VV1_2919): Histidinol dehydrogenase (EC 1.1.1.23); hisC (VV1_2918): Histidinol-phosphate aminotransferase (EC 2.6.1.9); hisB (VV1_2917): Histidinol-phosphatase (EC 3.1.3.15) / Imidazoleglycerol-phosphate dehydratase (EC 4.2.1.19); hisH (VV1_2916): Imidazole glycerol phosphate synthase amidotransferase subunit (EC 2.4.2.-); hisA (VV1_2915): Phosphoribosylformimino-5-aminoimidazole carboxamide ribotide isomerase (EC 5.3.1.16); hisF (VV1_2914): Imidazole glycerol phosphate synthase cyclase subunit (EC 4.1.3.-); hisI (VV1_2913): Phosphoribosyl-AMP cyclohydrolase (EC 3.5.4.19) / Phosphoribosyl-ATP pyrophosphatase (EC 3.6.1.31).
